Pathway figure: Working model for flavonoid biosynthesis in tea plants regulated by the UVR8-mediated signal transduction pathway in response to shading conditions
Paper: Metabolite profiling and transcriptomic analyses reveal an essential role of UVR8-mediated signal transduction pathway in regulating flavonoid biosynthesis in tea plants (Camellia sinensis) in response to shading. Linlin Liu, et al. BMC Plant Biol. 2018;18:233. PMC6186127, F8
Candidate Homo sapiens genes, from OCR of the figure and alias matching: LYST, PTPRF, SPINK5

Caption: Working model for flavonoid biosynthesis in tea plants regulated by the UVR8-mediated signal transduction pathway in response to shading conditions. The full names of genes and TFs are shown in abbreviation
